Candidate Homo sapiens genes, from OCR of the figure and alias matching: PLA2G2C, PLA2G5, PLA2G3, PLA2G1B, PLA2G4D, PLA2G2E, PLA2G2F, PLA2G2D, IL1B, PLA2G2A, PLA2G4C, PLA2G12A, PLA2G7, PLA2G4A, PLA2G10, PLA2G12B, PLA2G6

Caption: Novel agents targeting inflammation in SCD. Multiple cell types, molecules, and pathways contribute to the chronic inflammatory state in SCD. In SCD, as in asthma, leukocyte membrane phospholipids are hydrolyzed into arachidonic acid (AA), which is metabolized via the 5-lipoxygenase (5-LPO) pathway, leading to formation of inflammatory leukotrienes. Inhibition of this pathway by several agents currently used in asthma (mometasone, zileuton, and monteleukast) is being investigated in SCD. Activated leukocytes also produce various proinflammatory cytokines including IL-1β. Canakinumab in a monoclonal antibody that targets IL-1β. Invariant natural killer T cells (iNKTs) exhibit an activated phenotype and amplify the inflammatory response to hypoxia/reperfusion injury in SCD by producing IFN-ϒ. NKTT120 is a humanized monoclonal antibody that specifically depletes iNKTs. Platelets contribute to inflammation. Omega-3 fatty acids, in addition to favorably altering sRBC fatty acid membrane composition, have a myriad of anti-inflammatory effects and target included leukocytes, platelets, and endothelial cells. iTCR, invariant T-cell receptor; PLA2, secretory phospholipase A2. Adapted from Morrone et al with permission.
Paper: New insights into the pathophysiology and development of novel therapies for sickle cell disease. Scott Moerdler, et al. Hematology Am Soc Hematol Educ Program. 2018 Nov 30;2018(1):493-506. PMC6245971, Figure 3
Pathway figure: Novel agents targeting inflammation in SCD
